One subsystem of iWFL_1372, a genome-scale metabolic model of Escherichia coli W: 271 reactions and 10 genes (part 1 of 2).

reaction | equation | compartment | EC | gene rule | PMID
(R)-Propane-1,2-diol transport via diffusion (extracellular to periplasm) | (R)-Propane-1,2-diol [extracellular space] <=> (R)-Propane-1,2-diol [periplasm] | several | - | phoE or ompF or ompN or ompC | -
(S)-Propane-1,2-diol transport via diffusion (extracellular to periplasm) | (S)-Propane-1,2-diol [extracellular space] <=> (S)-Propane-1,2-diol [periplasm] | several | - | phoE or ompF or ompN or ompC | -
23cAMP transport via diffusion (extracellular to periplasm) | 2',3'-Cyclic AMP [extracellular space] <=> 2',3'-Cyclic AMP [periplasm] | several | - | phoE or ompF or ompN or ompC | -
23cCMP transport via diffusion (extracellular to periplasm) | 2',3'-Cyclic CMP [extracellular space] <=> 2',3'-Cyclic CMP [periplasm] | several | - | phoE or ompF or ompN or ompC | -
23cGMP transport via diffusion (extracellular to periplasm) | 2',3'-Cyclic GMP [extracellular space] <=> 2',3'-Cyclic GMP [periplasm] | several | - | phoE or ompF or ompN or ompC | -
23cUMP transport via diffusion (extracellular to periplasm) | 2',3'-Cyclic UMP [extracellular space] <=> 2',3'-Cyclic UMP [periplasm] | several | - | phoE or ompF or ompN or ompC | -
2,3-diaminopropionate transport via diffusion | 2,3-diaminopropionate [extracellular space] <=> 2,3-diaminopropionate [periplasm] | several | - | phoE or ompF or ompN or ompC | -
Meso-2,6-Diaminoheptanedioate transport via diffusion (extracellular to periplasm) | Meso-2,6-Diaminoheptanedioate [extracellular space] <=> Meso-2,6-Diaminoheptanedioate [periplasm] | several | - | phoE or ompF or ompN or ompC | -
Dihydroxyphenylacetaldehyde transport via diffusion (extracellular to periplasm) | 3,4-Dihydroxyphenylacetaldehyde [extracellular space] <=> 3,4-Dihydroxyphenylacetaldehyde [periplasm] | several | - | phoE or ompF or ompN or ompC | -
3AMP transport via diffusion (extracellular to periplasm) | 3 AMP [extracellular space] <=> 3 AMP [periplasm] | several | - | phoE or ompF or ompN or ompC | -
3CMP transport via diffusion (extracellular to periplasm) | 3 CMP [extracellular space] <=> 3 CMP [periplasm] | several | - | phoE or ompF or ompN or ompC | -
3GMP transport via diffusion (extracellular to periplasm) | Guanosine 3 phosphate [extracellular space] <=> Guanosine 3 phosphate [periplasm] | several | - | ompF or ompN or ompC or phoE | -
LalaDgluMdapDala (pentapeptide) transport via diffusion (extracellular to periplasm) | L-alanine-D-glutamate-meso-2,6-diaminoheptanedioate-D-alanine [extracellular space] <=> L-alanine-D-glutamate-meso-2,6-diaminoheptanedioate-D-alanine [periplasm] | several | - | phoE or ompF or ompN or ompC | -
5-Dehydro-D-gluconate transport via diffusion (extracellular to periplasm) | 5-Dehydro-D-gluconate [extracellular space] <=> 5-Dehydro-D-gluconate [periplasm] | several | - | phoE or ompF or ompC or ompN | -
5-Methylthio-D-ribose transport via proton diffusion (extracellular to periplasm) | 5-Methylthio-D-ribose [extracellular space] <=> 5-Methylthio-D-ribose [periplasm] | several | - | ompN or ompF or ompC or phoE | -
3-hydroxypropionate transport via diffusion (extracellular to periplasm) | 3-Hydroxypropanoate [extracellular space] <=> 3-Hydroxypropanoate [periplasm] | several | - | ompN or ompF or ompC or phoE | -
4-aminobutyrate transport via diffusion (extracellular to periplasm) | 4-Aminobutanoate [extracellular space] <=> 4-Aminobutanoate [periplasm] | several | - | phoE or ompF or ompN or ompC | -
Acetoacetate transport via diffusion (extracellular to periplasm) | Acetoacetate [extracellular space] <=> Acetoacetate [periplasm] | several | - | phoE or ompF or ompN or ompC | -
Acetaldehyde transport via diffusion (extracellular to periplasm) | Acetaldehyde [extracellular space] <=> Acetaldehyde [periplasm] | several | - | phoE or ompF or ompN or ompC | -
N-acetyl-D-galactosamine 1-phosphate transport via diffusion (extracellular to periplasm) | N-Acetyl-D-galactosamine 1-phosphate [extracellular space] <=> N-Acetyl-D-galactosamine 1-phosphate [periplasm] | several | - | phoE or ompF or ompN or ompC | -
LalaDgluMdap (tripeptide) transport via diffusion (extracellular to periplasm) | L-alanine-D-glutamate-meso-2,6-diaminoheptanedioate [extracellular space] <=> L-alanine-D-glutamate-meso-2,6-diaminoheptanedioate [periplasm] | several | - | phoE or ompF or ompN or ompC | -
3UMP transport via diffusion (extracellular to periplasm) | 3 UMP [extracellular space] <=> 3 UMP [periplasm] | several | - | phoE or ompF or ompN or ompC | -
N-acetyl-D-galactosamine transport via diffusion (extracellular to periplasm) | N-Acetyl-D-galactosamine [extracellular space] <=> N-Acetyl-D-galactosamine [periplasm] | several | - | phoE or ompF or ompN or ompC | -
N-acetyl-D-glucosamine 1-phosphate transport via diffusion (extracellular to periplasm) | N-Acetyl-D-glucosamine 1-phosphate [extracellular space] <=> N-Acetyl-D-glucosamine 1-phosphate [periplasm] | several | - | phoE or ompF or ompN or ompC | -
4-hydroxyphenylacetaldehyde transport via diffusion (extracellular to periplasm) | 4-Hydroxyphenylacetaldehyde [extracellular space] <=> 4-Hydroxyphenylacetaldehyde [periplasm] | several | - | phoE or ompF or ompN or ompC | -
N-Acetyl-D-glucosamine transport via diffusion (extracellular to periplasm) | N-Acetyl-D-glucosamine [extracellular space] <=> N-Acetyl-D-glucosamine [periplasm] | several | - | phoE or ompF or ompN or ompC | -
N-acetyl-D-mannosamine transport via diffusion (extracellular to periplasm) | N-Acetyl-D-mannosamine [extracellular space] <=> N-Acetyl-D-mannosamine [periplasm] | several | - | phoE or ompF or ompN or ompC | -
N-acetylmuramate transport via diffusion (extracellular to periplasm) | N-Acetylmuramate [extracellular space] => N-Acetylmuramate [periplasm] | several | - | phoE or ompF or ompN or ompC | -
Agmatine transport via diffusion (extracellular to periplasm) | Agmatine [extracellular space] <=> Agmatine [periplasm] | several | - | phoE or ompF or ompN or ompC | -
O-Acetyl-L-serine transport via diffusion (extracellular to periplasm) | O-Acetyl-L-serine [extracellular space] <=> O-Acetyl-L-serine [periplasm] | several | - | ompN or ompC or phoE or ompF | -
Acetate transport via diffusion (extracellular to periplasm) | Acetate [extracellular space] <=> Acetate [periplasm] | several | - | phoE or ompF or ompN or ompC | -
Alpha-ketoglutarate transport via diffusion (extracellular to periplasm) | 2-Oxoglutarate [extracellular space] <=> 2-Oxoglutarate [periplasm] | several | - | phoE or ompF or ompN or ompC | -
D-alanyl-D-alanine (DalaDala) transport via diffusion (extracellular to periplasm) | D-Alanyl-D-alanine [extracellular space] <=> D-Alanyl-D-alanine [periplasm] | several | - | phoE or ompF or ompN or ompC | -
Adenine transport via diffusion (extracellular to periplasm) | Adenine [extracellular space] <=> Adenine [periplasm] | several | - | phoE or ompF or ompN or ompC | -
L-alanine transport via diffusion (extracellular to periplasm) | L-Alanine [extracellular space] <=> L-Alanine [periplasm] | several | - | phoE or ompF or ompN or ompC | -
Allantoin transport via diffusion (extracellular to periplasm) | Allantoin [extracellular space] <=> Allantoin [periplasm] | several | - | phoE or ompF or ompN or ompC | -
Allose transport via diffusion (extracellular to periplasm) | D-Allose [extracellular space] <=> D-Allose [periplasm] | several | - | phoE or ompF or ompN or ompC | -
Arbutin transport via diffusion (extracellular to periplasm) | Arbutin [extracellular space] => Arbutin [periplasm] | several | - | ompC or ompN or phoE or ompF | -
L-arabinose transport via diffusion (extracellular to periplasm) | L-Arabinose [extracellular space] <=> L-Arabinose [periplasm] | several | - | phoE or ompF or ompN or ompC | -
L-arginine transport via diffusion (extracellular to periplasm) | L-Arginine [extracellular space] <=> L-Arginine [periplasm] | several | - | phoE or ompF or ompN or ompC | -
AMP transport via diffusion (extracellular to periplasm) | AMP [extracellular space] <=> AMP [periplasm] | several | - | ompC or ompF or ompN or phoE | -
GlcNAc-anhMurNAc transport via diffusion (extracellular to periplasm) | N-Acetyl-D-glucosamine(anhydrous)N-Acetylmuramic acid [extracellular space] <=> N-Acetyl-D-glucosamine(anhydrous)N-Acetylmuramic acid [periplasm] | several | - | phoE or ompF or ompN or ompC | -
L-ascorbate transport via diffusion (extracellular to periplasm) | L-Ascorbate [extracellular space] <=> L-Ascorbate [periplasm] | several | - | phoE or ompF or ompN or ompC | -
L-asparagine transport via diffusion (extracellular to periplasm) | L-Asparagine [extracellular space] <=> L-Asparagine [periplasm] | several | - | phoE or ompF or ompN or ompC | -
Arsenite transport via diffusion (extracellular to periplasm) | Arsenite [extracellular space] <=> Arsenite [periplasm] | several | - | phoE or ompF or ompN or ompC | -
L-aspartate transport via diffusion (extracellular to periplasm) | L-Aspartate [extracellular space] <=> L-Aspartate [periplasm] | several | - | phoE or ompF or ompN or ompC | -
Beta-alanine transport via diffusion (extracellular to periplasm) | Beta-Alanine [extracellular space] <=> Beta-Alanine [periplasm] | several | - | phoE or ompF or ompN or ompC | -
L-Cysteinylglycine transport via diffusion (extracellular to periplasm) | Cys Gly [extracellular space] <=> Cys Gly [periplasm] | several | - | phoE or ompF or ompN or ompC | -
Choline transport via diffusion (extracellular to periplasm) | Choline [extracellular space] <=> Choline [periplasm] | several | - | phoE or ompF or ompN or ompC | -
Biotin transport via diffusion (extracellular to periplasm) | Biotin [extracellular space] <=> Biotin [periplasm] | several | - | ompC or ompN or phoE or ompF | -
Butanesulfonate transport via diffusion (extracellular to periplasm) | Butanesulfonate [extracellular space] <=> Butanesulfonate [periplasm] | several | - | phoE or ompF or ompN or ompC | -
Chitobiose transport via diffusion (extracellular to periplasm) | N,N'-diacetylchitobiose [extracellular space] <=> N,N'-diacetylchitobiose [periplasm] | several | - | ompC or ompF or ompN or phoE | -
Butyrate transport via diffusion (extracellular to periplasm) | Butyrate (n-C4:0) [extracellular space] <=> Butyrate (n-C4:0) [periplasm] | several | - | phoE or ompF or ompN or ompC | -
Citrate transport via diffusion (extracellular to periplasm) | Citrate [extracellular space] <=> Citrate [periplasm] | several | - | phoE or ompF or ompN or ompC | -
Calcium (Ca+2) transport via diffusion (extracellular to periplasm) | Calcium [extracellular space] <=> Calcium [periplasm] | several | 3.6.3.8 | phoE or ompF or ompN or ompC | -
Chloride (Cl-1) transport via diffusion (extracellular to periplasm) | Chloride [extracellular space] <=> Chloride [periplasm] | several | - | phoE or ompF or ompN or ompC | -
Cadmium (Cd+2) transport via diffusion (extracellular to periplasm) | Cadmium [extracellular space] <=> Cadmium [periplasm] | several | - | phoE or ompF or ompN or ompC | -
CMP transport via diffusion (extracellular to periplasm) | CMP [extracellular space] <=> CMP [periplasm] | several | - | phoE or ompF or ompN or ompC | -
Chloramphenicol transport via diffusion (extracellular to periplasm) | Chloramphenicol [extracellular space] <=> Chloramphenicol [periplasm] | several | - | ompN or ompC or ompF or phoE | -
CO2 transport via diffusion (extracellular to periplasm) | CO2 [extracellular space] <=> CO2 [periplasm] | several | - | phoE or ompF or ompN or ompC | -
Cobalt (Co+2) transport via diffusion (extracellular to periplasm) | Co2+ [extracellular space] <=> Co2+ [periplasm] | several | - | phoE or ompF or ompN or ompC | -
Cytidine transport via diffusion (extracellular to periplasm) | Cytidine [extracellular space] <=> Cytidine [periplasm] | several | - | phoE or ompF or ompN or ompC | -
D-carnitine transport via diffusion (extracellular to periplasm) | D-Carnitine [extracellular space] <=> D-Carnitine [periplasm] | several | - | ompN or ompC or ompF or phoE | -
D-lactate transport via diffusion (extracellular to periplasm) | D-Lactate [extracellular space] <=> D-Lactate [periplasm] | several | - | phoE or ompF or ompN or ompC | -
L-carnitine transport via diffusion (extracellular to periplasm) | L-Carnitine [extracellular space] <=> L-Carnitine [periplasm] | several | - | phoE or ompF or ompN or ompC | -
Cytosine transport via diffusion (extracellular to periplasm) | Cytosine [extracellular space] <=> Cytosine [periplasm] | several | - | phoE or ompF or ompN or ompC | -
D-Alanine transport via diffusion (extracellular to periplasm) | D-Alanine [extracellular space] <=> D-Alanine [periplasm] | several | - | phoE or ompF or ompN or ompC | -
DAMP transport via diffusion (extracellular to periplasm) | DAMP [extracellular space] <=> DAMP [periplasm] | several | - | phoE or ompF or ompN or ompC | -
1,5-Diaminopentane transport via diffusion (extracellular to periplasm) | 1,5-Diaminopentane [extracellular space] <=> 1,5-Diaminopentane [periplasm] | several | - | phoE or ompF or ompN or ompC | -
Copper (Cu+2) transport via diffusion (extracellular to periplasm) | Copper [extracellular space] <=> Copper [periplasm] | several | - | ompC or phoE or ompF or ompN | -
Copper (Cu+1) transport via diffusion (extracellular to periplasm) | Cu+ [extracellular space] <=> Cu+ [periplasm] | several | - | phoE or ompF or ompN or ompC | -
Cyanide transport via diffusion (extracellular to periplasm) | Hydrogen cyanide [extracellular space] <=> Hydrogen cyanide [periplasm] | several | - | phoE or ompF or ompN or ompC | -
Cyanate transport via diffusion (extracellular to periplasm) | Cyanate [extracellular space] <=> Cyanate [periplasm] | several | - | phoE or ompF or ompN or ompC | -
Dihydroxyacetone transport via diffusion (extracellular to periplasm) | Dihydroxyacetone [extracellular space] <=> Dihydroxyacetone [periplasm] | several | - | phoE or ompF or ompN or ompC | -
Decanoate transport via diffusion (extracellular to periplasm) | Decanoate (n-C10:0) [extracellular space] <=> Decanoate (n-C10:0) [periplasm] | several | - | phoE or ompF or ompN or ompC | -
D-cysteine transport via diffusion (extracellular to periplasm) | D-Cysteine [extracellular space] <=> D-Cysteine [periplasm] | several | - | phoE or ompF or ompN or ompC | -
DCMP transport via diffusion (extracellular to periplasm) | DCMP [extracellular space] <=> DCMP [periplasm] | several | - | phoE or ompF or ompN or ompC | -
L-cysteine transport via diffusion (extracellular to periplasm) | L-Cysteine [extracellular space] <=> L-Cysteine [periplasm] | several | - | phoE or ompF or ompN or ompC | -
2-dehydro-3-deoxy-D-gluconate transport via diffusion (extracellular to periplasm) | 2-Dehydro-3-deoxy-D-gluconate [extracellular space] <=> 2-Dehydro-3-deoxy-D-gluconate [periplasm] | several | - | ompF or ompN or ompC or phoE | -
DGMP transport via diffusion (extracellular to periplasm) | DGMP [extracellular space] <=> DGMP [periplasm] | several | - | phoE or ompF or ompN or ompC | -
D-serine transport via diffusion (extracellular to periplasm) | D-Serine [extracellular space] <=> D-Serine [periplasm] | several | - | phoE or ompF or ompN or ompC | -
Deoxyguanosine transport via diffusion (extracellular to periplasm) | Deoxyguanosine [extracellular space] <=> Deoxyguanosine [periplasm] | several | - | phoE or ompF or ompN or ompC | -
DTMP transport via diffusion (extracellular to periplasm) | DTMP [extracellular space] <=> DTMP [periplasm] | several | - | phoE or ompF or ompN or ompC | -
DUMP transport via diffusion (extracellular to periplasm) | DUMP [extracellular space] <=> DUMP [periplasm] | several | - | phoE or ompF or ompN or ompC | -
Ethanolamine transport via diffusion (extracellular) | Ethanolamine [extracellular space] <=> Ethanolamine [periplasm] | several | - | phoE or ompF or ompN or ompC | -
Ethanesulfonate transport via diffusion (extracellular to periplasm) | Ethanesulfonate [extracellular space] <=> Ethanesulfonate [periplasm] | several | - | phoE or ompF or ompN or ompC | -
Ethanol transport via diffusion (extracellular to periplasm) | Ethanol [extracellular space] <=> Ethanol [periplasm] | several | - | phoE or ompF or ompN or ompC | -
Fructose 6-phosphate transport via diffusion (extracellular to periplasm) | D-Fructose 6-phosphate [extracellular space] <=> D-Fructose 6-phosphate [periplasm] | several | - | phoE or ompF or ompN or ompC | -
Formaldehyde transport via diffusion (extracellular to periplasm) | Formaldehyde [extracellular space] <=> Formaldehyde [periplasm] | several | - | phoE or ompF or ompN or ompC | -
Iron (II) transport via diffusion (extracellular to periplasm) | Fe2+ [extracellular space] <=> Fe2+ [periplasm] | several | - | phoE or ompF or ompN or ompC | -
Iron (III) transport via diffusion (extracellular to periplasm) | Iron (Fe3+) [extracellular space] <=> Iron (Fe3+) [periplasm] | several | - | phoE or ompF or ompN or ompC | -
Formate transport via diffusion (extracellular to periplasm) | Formate [extracellular space] <=> Formate [periplasm] | several | - | phoE or ompF or ompN or ompC | -
Fructoselysine transporter via diffusion (extracellular) | Fructoselysine [extracellular space] <=> Fructoselysine [periplasm] | several | - | phoE or ompF or ompN or ompC | -
D-fructuronate transport via diffusion (extracellular) | D-Fructuronate [extracellular space] <=> D-Fructuronate [periplasm] | several | - | phoE or ompF or ompN or ompC | -
D-fructose transport via diffusion (extracellular to periplasm) | D-Fructose [extracellular space] <=> D-Fructose [periplasm] | several | - | phoE or ompF or ompN or ompC | -
L-fucose transport via diffusion (extracellular to periplasm) | L-Fucose [extracellular space] <=> L-Fucose [periplasm] | several | - | phoE or ompF or ompN or ompC | -
Fumarate transport via diffusion (extracellular to periplasm) | Fumarate [extracellular space] <=> Fumarate [periplasm] | several | - | phoE or ompF or ompN or ompC | -
Fusidic acid transport via diffusion (extracellular to periplasm) | Fusidic acid [extracellular space] <=> Fusidic acid [periplasm] | several | - | ompN or ompC or ompF or phoE | -
D-glucose 1-phosphate transport via diffusion | D-Glucose 1-phosphate [extracellular space] <=> D-Glucose 1-phosphate [periplasm] | several | - | phoE or ompF or ompN or ompC | -
Glycero-3-phosphocholine transport via diffusion (extracellular to periplasm) | Sn-Glycero-3-phosphocholine [extracellular space] <=> Sn-Glycero-3-phosphocholine [periplasm] | several | - | phoE or ompF or ompN or ompC | -
Glycero-3-phosphoethanolamine transport via diffusion (extracellular to periplasm) | Sn-Glycero-3-phosphoethanolamine [extracellular space] <=> Sn-Glycero-3-phosphoethanolamine [periplasm] | several | - | ompF or ompN or ompC or phoE | -
Glycerophoglycerol transport via diffusion (extracellular to periplasm) | Glycerophosphoglycerol [extracellular space] <=> Glycerophosphoglycerol [periplasm] | several | - | phoE or ompF or ompN or ompC | -
Glycero-3-phospho-1-inositol transport via diffusion (extracellular to periplasm) | Sn-Glycero-3-phospho-1-inositol [extracellular space] <=> Sn-Glycero-3-phospho-1-inositol [periplasm] | several | - | phoE or ompF or ompN or ompC | -
Gamma-butyrobetaine transport via diffusion (extracellular to periplasm) | Gamma-butyrobetaine [extracellular space] <=> Gamma-butyrobetaine [periplasm] | several | - | phoE or ompF or ompN or ompC | -
Glycerophosphserine transport via diffusion (extracellular to periplasm) | Glycerophosphoserine [extracellular space] <=> Glycerophosphoserine [periplasm] | several | - | phoE or ompF or ompN or ompC | -
GDP transport via diffusion (extracellular to periplasm) | GDP [extracellular space] <=> GDP [periplasm] | several | - | ompN or ompC or ompF or phoE | -
Glucose 6-phosphate transport via diffusion (extracellular to periplasm) | D-Glucose 6-phosphate [extracellular space] <=> D-Glucose 6-phosphate [periplasm] | several | - | phoE or ompF or ompN or ompC | -
D-galactose 1-phosphate transport via diffusion (extracellular to periplasm) | Alpha-D-Galactose 1-phosphate [extracellular space] <=> Alpha-D-Galactose 1-phosphate [periplasm] | several | - | phoE or ompF or ompN or ompC | -
Beta D-galactose transport via diffusion (extracellular to periplasm) | Beta D-Galactose [extracellular space] <=> Beta D-Galactose [periplasm] | several | - | phoE or ompF or ompN or ompC | -
L-galactonate transport via diffusion (extracellular to periplasm) | L-Galactonate [extracellular space] <=> L-Galactonate [periplasm] | several | - | ompC or ompN or ompF or phoE | -
D-galactonate transport via diffusion (extracellular to periplasm) | D-Galactonate [extracellular space] <=> D-Galactonate [periplasm] | several | - | phoE or ompF or ompN or ompC | -
D-galactarte transport via diffusion (extracellular to periplasm) | D-Galactarate [extracellular space] <=> D-Galactarate [periplasm] | several | - | phoE or ompF or ompN or ompC | -
D-gluconate transport via diffusion (extracellular to periplasm) | D-Gluconate [extracellular space] <=> D-Gluconate [periplasm] | several | - | phoE or ompF or ompN or ompC | -
Galactitol transport via diffusion (extracellular to periplasm) | Galactitol [extracellular space] <=> Galactitol [periplasm] | several | - | phoE or ompF or ompN or ompC | -
D-glucarate transport via diffusion (extracellular to periplasm) | D-Glucarate [extracellular space] <=> D-Glucarate [periplasm] | several | - | phoE or ompF or ompN or ompC | -
DIMP transport via diffusion (extracellular to periplasm) | DIMP C10H12N4O7P [extracellular space] <=> DIMP C10H12N4O7P [periplasm] | several | - | phoE or ompF or ompN or ompC | -
D-galacturonate transport via diffusion (extracellular to periplasm) | D-Galacturonate [extracellular space] <=> D-Galacturonate [periplasm] | several | - | phoE or ompF or ompN or ompC | -
D-glucuronate 1-phosphate transport via diffusion (extracellular to periplasm) | D-Glucuronate 1-phosphate [extracellular space] <=> D-Glucuronate 1-phosphate [periplasm] | several | - | phoE or ompF or ompN or ompC | -
D-glucuronat transport via diffusion (extracellular to periplasm) | D-Glucuronate [extracellular space] <=> D-Glucuronate [periplasm] | several | - | phoE or ompF or ompN or ompC | -
D-galactose transport via diffusion (extracellular to periplasm) | D-Galactose [extracellular space] <=> D-Galactose [periplasm] | several | - | phoE or ompF or ompN or ompC | -
Deoxyinosine transport via diffusion (extracellular to periplasm) | Deoxyinosine [extracellular space] <=> Deoxyinosine [periplasm] | several | - | phoE or ompF or ompN or ompC | -
D-glucosamine 6-phosphate transport via diffusion (extracellular to periplasm) | D-Glucosamine 6-phosphate [extracellular space] <=> D-Glucosamine 6-phosphate [periplasm] | several | - | phoE or ompF or ompN or ompC | -
D-glucosamine transport via diffusion (extracellular to periplasm) | D-Glucosamine [extracellular space] <=> D-Glucosamine [periplasm] | several | - | phoE or ompF or ompN or ompC | -
Glucose transport via diffusion (extracellular to periplasm) | D-Glucose [extracellular space] <=> D-Glucose [periplasm] | several | - | phoE or ompF or ompN or ompC | -
L-glutamate transport via diffusion (extracellular to periplasm) | L-Glutamate [extracellular space] <=> L-Glutamate [periplasm] | several | - | phoE or ompF or ompN or ompC | -
Glyceraldehyde transport via diffusion (extracellular to periplasm) | D-Glyceraldehyde [extracellular space] <=> D-Glyceraldehyde [periplasm] | several | - | phoE or ompF or ompN or ompC | -
L-glutamine transport via diffusion (extracellular to periplasm) | L-Glutamine [extracellular space] <=> L-Glutamine [periplasm] | several | - | phoE or ompF or ompN or ompC | -
Glycine betaine transport via diffusion (extracellular to periplasm) | Glycine betaine [extracellular space] <=> Glycine betaine [periplasm] | several | - | phoE or ompF or ompN or ompC | -
Glycerol-2-phosphate transport via diffusion (extracellular to periplasm) | Glycerol 2-phosphate [extracellular space] <=> Glycerol 2-phosphate [periplasm] | several | - | ompC or phoE or ompF or ompN | -
Glycerol-3-phosphate transport via diffusion (extracellular to periplasm) | Glycerol 3-phosphate [extracellular space] <=> Glycerol 3-phosphate [periplasm] | several | - | phoE or ompF or ompN or ompC | -
D-glycerate transport via diffusion (extracellular to periplasm) | (R)-Glycerate [extracellular space] <=> (R)-Glycerate [periplasm] | several | - | phoE or ompF or ompN or ompC | -
Glycolate transport via diffusion (extracellular to periplasm) | Glycolate [extracellular space] <=> Glycolate [periplasm] | several | - | phoE or ompF or ompN or ompC | -
Guanosine transport via diffusion (extracellular to periplasm) | Guanosine [extracellular space] <=> Guanosine [periplasm] | several | - | phoE or ompF or ompN or ompC | -

Subsystem: Transport, Outer Membrane Porin